Organism: Homo sapiens
Source: CORUM
Cell line: Bone marrow–derived macrophages
Purification: anti tag coimmunoprecipitation; pull down
Reference: PMID 22057290

Subunits (2):
- CYLD (CYLD lysine 63 deubiquitinase): Ubiquitin carboxyl-terminal hydrolase CYLD
- ITCH (itchy E3 ubiquitin protein ligase): E3 ubiquitin-protein ligase Itchy homolog

Complex: CYLD-ITCH complex
The CYLD-ITCH complex sequentially cleaved Lys63-linked ubiquitin chains and catalyzed Lys48-linked ubiquitination on the kinase Tak1 to terminate inflammatory signaling via tumor necrosis factor.
Functions: ubiquitin-dependent protein catabolic process; negative regulation of inflammatory response; protein K63-linked deubiquitination; protein K48-linked ubiquitination
